11,15-dioxo-9-hydroxy-2,3,4,5-tetranorprostan-1,20-dioic acid
Homo sapiens, Comparative Toxicogenomics Database, MeSH C527346

Interactions in context:
- PTGS1 protein results in increased abundance of 11,15-dioxo-9-hydroxy-2,3,4,5-tetranorprostan-1,20-dioic acid (PMID 17993463)
